MNXR171846: reaction in the MetaNetX namespace

Reaction: O2 + (5Z,8Z)-eicosadienoate = (5S)-hydroperoxy-(6E,8Z)-eicosadienoate
Mass and charge balanced.
Compounds:
- O2 (MNXM735438; chebi:15379), O2, charge 0, SMILES O=O
- (5Z,8Z)-eicosadienoate (MNXM748130; chebi:145835), C20H35O2, charge -1, SMILES CCCCCCCCCCC/C=C\C/C=C\CCCC(=O)[O-]
- (5S)-hydroperoxy-(6E,8Z)-eicosadienoate (MNXM748131; chebi:145836), C20H35O4, charge -1, SMILES CCCCCCCCCCC/C=C\C=C\[C@H](CCCC(=O)[O-])OO

The same reaction in each source database:
- Rhea 62644: (5Z,8Z)-eicosadienoate + O2 = (5S)-hydroperoxy-(6E,8Z)-eicosadienoate
